MIR548AL (Homo sapiens): relations recorded in Comparative Toxicogenomics Database

MIR548AL is affected by Lactic Acid [PMID 30851411]; Securinine [PMID 32662633]; decabromodiphenyl ether [PMID 34166751]; sodium arsenite [PMID 34032870].